Metabolic pathways for engineering oleaginous yeasts to produce a variety of different compounds
Metabolic Engineering of Oleaginous Yeasts for Production of Fuels and Chemicals. Shuobo Shi, et al. Front Microbiol. 2017;8:2185. PMC5682390, FIGURE 1

Overview of metabolic pathways for engineering oleaginous yeasts to produce a variety of different compounds. Underlined are target compounds produced by oleaginous yeasts. ACC, acetyl-CoA carboxylase; ACO, aconitase; ADO, aldehyde deformylating oxygenase; CAD, cis-aconitic acid decarboxylase; CAR, carboxylic acid reductase; DGAT, diacylglycerol acyltransferase; DHAP, dihydroxyacetone phosphate; FadD, fatty acyl-CoA synthetase; FAR, fatty acyl-CoA reductase; FAS pathway, fatty acid synthase pathway; GA3P, glyceraldehyde-3-phosphate; GDH, glycerol-3P dehydrogenase; GK, glycerol kinase; IDH, isocitrate dehydrogenase; α-KG, α-ketoglutarate; KGDH, ketoglutarate dehydrogenase; LOX, lipoxygenase; PHB, poly-3-hydroxybutyrate; PP pathway, pentose phosphate pathway; PYC, pyruvate carboxylase; SCS, succinyl-CoA synthase; SDH, succinate dehydrogenase; TAGs, triacylglycerols; TK, transketolase; WS, wax ester synthase.

Candidate Homo sapiens genes, from OCR of the figure and alias matching: CAD, FAS, FADD, LOX, ADO
